A compound

Properties
Formula: C3H8O3S2
Exact mass: 155.9915
Mol weight: 156.23

Reactions
5-Methyl-5,6,7,8-tetrahydromethanopterin + Coenzyme M + 2 Sodium cation(side 1) <=> 5,6,7,8-Tetrahydromethanopterin + this compound + 2 Sodium cation(side 2) (R04347, EC 7.2.1.4)
Coenzyme B + this compound <=> Coenzyme M 7-mercaptoheptanoylthreonine-phosphate heterodisulfide + Methane (R04541, EC 2.8.4.1)
Methanol + Coenzyme M <=> this compound + H2O (R09098, EC 2.1.1.246, 2.1.1.90)
Trimethylamine + Coenzyme M <=> this compound + Dimethylamine (R09124, EC 2.1.1.247, 2.1.1.250)
Methanethiol + Coenzyme M <=> this compound + Hydrogen sulfide (R09997, EC 2.1.1.251)
Methylamine + Coenzyme M <=> Ammonia + this compound (R09998, EC 2.1.1.247, 2.1.1.248)
Dimethylamine + Coenzyme M <=> this compound + Methylamine (R09999, EC 2.1.1.247, 2.1.1.249)
Coenzyme M + Methyl-Co(III) corrinoid protein <=> this compound + Co(I) corrinoid protein (R10000, EC 2.1.1.246, 2.1.1.247)
5-Methyl-H4SPT + Coenzyme M + 2 Sodium cation(side 1) <=> Tetrahydrosarcinapterin + this compound + 2 Sodium cation(side 2) (R12291, EC 7.2.1.4)

Pathways
Methane metabolism (map00680)
Sulfur metabolism (map00920)
Metabolic pathways (map01100)
Microbial metabolism in diverse environments (map01120)
Carbon metabolism (map01200)

Modules
Methanogenesis, methanol => methane (M00356)
Methanogenesis, acetate => methane (M00357)
Methanogenesis, methylamine/dimethylamine/trimethylamine => methane (M00563)
Methanogenesis, CO2 => methane (M00567)

This compound is 2-(Methylthio)ethanesulfonate.
KEGG compound C03920
Also called: Methylcoenzyme M; Methyl-CoM; 2-(Methylsulfanyl)ethane-1-sulfonate

Cross-references
PubChem: 6649
ChEBI: 17827
KNApSAcK: C00000762
J-GLOBAL: J814.297A
